MNXR207053: reaction in the MetaNetX namespace

Reaction: NADH (MNXM10) + H(+) (MNXM1) + L-tyrosine (MNXM76) = phloretate (MNXM4778) + NH4(+) (MNXM729302) + NAD(+) (MNXM8)
Mass and charge balanced.
Compounds:
- NADH (MNXM10; chebi:57945), C21H27N7O14P2, charge -2, SMILES NC(=O)C1=CN([C@@H]2O[C@H](COP(=O)([O-])OP(=O)([O-])OC[C@H]3O[C@@H](N4C=NC5=C4N=CN=C5N)[C@H](O)[C@@H]3O)[C@@H](O)[C@H]2O)C=CC1
- H(+) (MNXM1; mnx:PROTON), H, charge 1, SMILES [H+]
- L-tyrosine (MNXM76; chebi:58315), C9H11NO3, charge 0, SMILES [NH3+][C@@H](CC1=CC=C(O)C=C1)C(=O)[O-]
- phloretate (MNXM4778; chebi:16331), C9H9O3, charge -1, SMILES O=C([O-])CCC1=CC=C(O)C=C1
- NH4(+) (MNXM729302; chebi:28938), H4N, charge 1, SMILES [H][N+]([H])([H])[H]
- NAD(+) (MNXM8; chebi:57540), C21H26N7O14P2, charge -1, SMILES NC(=O)C1=CC=C[N+]([C@@H]2O[C@H](COP(=O)([O-])OP(=O)([O-])OC[C@H]3O[C@@H](N4C=NC5=C4N=CN=C5N)[C@H](O)[C@@H]3O)[C@@H](O)[C@H]2O)=C1

The same reaction in each source database:
- VMH TYRDA_H: h + Nicotinamide adenine dinucleotide - reduced + L-tyrosine => Nicotinamide adenine dinucleotide + Ammonium + p-hydroxyphenylpropionic acid
